OptFlux repository model Arabidopsis_core_model: genome-scale metabolic model of Arabidopsis thaliana

The model has 549 reactions, 407 metabolites and 633 genes. Metabolites by compartment: chloroplast 178, cytosol 122, mitochondrion 71, peroxisome 34, lumen 1, intermembraneSpace 1.

Subsystems (reactions, genes):
- transport: 124, 0
- export: 89, 0
- nucleotide metabolism: 20, 21
- pyruvate metabolism: 19, 24
- proline synthesis: 13, 7
- photorespiration: 11, 29
- histidine synthesis: 10, 11
- IMP synthesis: 10, 12
- starch degradation: 8, 10
- glycolysis: 8, 28
- import: 8, 0
- Shikimate pathway: 7, 10
- arginine synthesis: 7, 8
- glutamate synthesis: 7, 9
- glycine synthesis: 7, 17
- lysine synthesis: 7, 11
- starch synthesis: 6, 15
- cysteine synthesis: 6, 13
- isoleucine synthesis: 6, 9
- leucine synthesis: 6, 14
- methionine synthesis: 6, 13
- tryptophan synthesis: 6, 15
- light reactions: 5, 55
- Calvin-Benson cycle: 5, 19
- tricarboxylic acid cycle: 5, 16
- pentose phosphate pathway: 5, 15
- aspartate synthesis: 5, 11
- glutamate degradation: 5, 12
- proline degradation: 5, 3
- UMP synthesis: 5, 4
- Calvin-Benson cycle, glycolysis: 4, 13
- Calvin-Benson cycle, pentose phosphate pathway: 4, 6
- sucrose synthesis: 4, 6
- gluconeogenesis, glycolysis: 4, 12
- tricarboxylic acid cycle, glyoxylate cycle: 4, 8
- oxidative phosphorylation: 4, 66
- ADN salvage: 4, 10
- sulfur assimilation: 4, 11
- leucine synthesis, valine synthesis: 4, 4
- biomass reaction: 4, 0
- sucrose synthesis, gluconeogenesis, glycolysis: 3, 10
- sucrose degradation: 3, 10
- cellulose synthesis: 3, 10
- gluconeogenesis: 3, 11
- pyruvate decarboxylation: 3, 7
- pyrophosphate recycling: 3, 9
- THF recycling: 3, 4
- nitrate assimilation: 3, 4
- alanine synthesis: 3, 4
- glutamine synthesis: 3, 7
- methionine synthesis, threonine synthesis: 3, 4
- serine synthesis: 3, 6
- GMP synthesis: 3, 5
- maintenance: 3, 0
- trehalose synthesis: 2, 13
- photorespiration, glycine synthesis: 2, 4
- actyl-coenzyme A synthesis: 2, 7
- fatty acid synthesis: 2, 7
- carbon fixation: 2, 14
- methionine synthesis, THF recycling: 2, 10
- phenylalanine synthesis, tyrosine synthesis: 2, 4
- AMP synthesis: 2, 4
- starch degradation, sucrose degradation: 1, 1
- sucrose synthesis, sucrose degradation, gluconeogenesis: 1, 3
- sucrose synthesis, sucrose degradation: 1, 3
- sucrose synthesis, sucrose degradation, pyrophosphate recycling: 1, 2
- pyruvate decarboxylation, tricarboxylic acid cycle: 1, 3
- tricarboxylic acid cycle, oxidative phosphorylation: 1, 12
- PRPP synthesis: 1, 4
- TRX recycling: 1, 4
- arginine synthesis, UMP synthesis: 1, 2
- arginine synthesis, IMP synthesis, AMP synthesis: 1, 1
- asparagine synthesis, lysine synthesis, methionine synthesis: 1, 3
- isoleucine synthesis, leucine synthesis, valine synthesis: 1, 2
- lysine synthesis, methionine synthesis, threonine synthesis: 1, 6
- phenylalanine synthesis: 1, 6
- serine racemization: 1, 1
- threonine synthesis: 1, 3
- tyrosine synthesis: 1, 1
- valine synthesis: 1, 3
- CTP synthesis: 1, 5
- im-/export: 1, 0

Biomass reaction Carbon limiting biomass: 227.347 Starch, X+2 glucose units [chloroplast] + 2.27742 Maltose [cytosol] + 33.8494 Glucose [cytosol] + 0.58559 Adenosine triphosphate [cytosol] + 0.61307 Uridine triphosphate [cytosol] + 45.3982 Sucrose [cytosol] + 14.7742 Fructose [cytosol] + 1.15818 Trehalose [cytosol] + 363.883 Cellulose, 2 repeat units [cytosol] + 1.30199 Succinate [mitochondrion] + 77.5839 Fumarate [mitochondrion] + 38.112 Malate [mitochondrion] + 0.31189 Shikimate [chloroplast] + 779.97 Malonyl-acyl-carrier-protein [chloroplast] + 14.6073 Ornithine [chloroplast] + 45.7267 Glutamine [cytosol] + 90.6841 Aspartate [cytosol] + 103.376 Glutamate [cytosol] + 61.8204 Asparagine [cytosol] + 132.782 Serine [cytosol] + 27.9121 Cysteine [cytosol] + 0.15305 GABA, 4-Aminobutyrate [cytosol] + 125.429 Threonine [cytosol] + 245.77 Glycine [cytosol] + 30.3798 Methionine [cytosol] + 5.53164 Urea [mitochondrion] + 96.8832 Proline [cytosol] + 0.49638 Cytidine triphosphate [cytosol] + 0.40478 Guanosine triphosphate [cytosol] + 0.68091 2-Deoxyadenosine 5-triphosphate [cytosol] + 0.40366 2-Deoxycytidine 5-triphosphate [cytosol] + 0.37141 2-Deoxyguanosine 5-triphosphate [cytosol] + 0.69281 2-Deoxythymidine 5-triphosphate [cytosol] + 207.461 Alanine [cytosol] + 64.1977 Arginine [cytosol] + 92.8976 Lysine [cytosol] + 29.8197 Histidine [cytosol] + 80.5717 Isoleucine [cytosol] + 142.422 Leucine [cytosol] + 59.6508 Phenylalanine [cytosol] + 15.0859 Tryptophan [cytosol] + 42.3346 Tyrosine [cytosol] + 131.213 Valine [cytosol] => 2673.89 H+, proton [chloroplast] + 779.97 Acyl-carrier protein [chloroplast]

Biomass reaction Nitrogen limiting biomass: 335.543 Starch, X+2 glucose units [chloroplast] + 5.37965 Maltose [cytosol] + 23.5392 Glucose [cytosol] + 0.62086 Adenosine triphosphate [cytosol] + 0.65 Uridine triphosphate [cytosol] + 87.0151 Sucrose [cytosol] + 10.6691 Fructose [cytosol] + 2.82436 Trehalose [cytosol] + 363.883 Cellulose, 2 repeat units [cytosol] + 1.62992 Succinate [mitochondrion] + 11.5874 Fumarate [mitochondrion] + 10.8986 Malate [mitochondrion] + 0.19059 Shikimate [chloroplast] + 826.957 Malonyl-acyl-carrier-protein [chloroplast] + 9.64682 Ornithine [chloroplast] + 84.1204 Glutamine [cytosol] + 154.489 Aspartate [cytosol] + 176.895 Glutamate [cytosol] + 110.85 Asparagine [cytosol] + 224.023 Serine [cytosol] + 47.3624 Cysteine [cytosol] + 0.58323 GABA, 4-Aminobutyrate [cytosol] + 204.616 Threonine [cytosol] + 415.158 Glycine [cytosol] + 51.8182 Methionine [cytosol] + 10.3653 Urea [mitochondrion] + 164.003 Proline [cytosol] + 0.52628 Cytidine triphosphate [cytosol] + 0.42916 Guanosine triphosphate [cytosol] + 0.72193 2-Deoxyadenosine 5-triphosphate [cytosol] + 0.42798 2-Deoxycytidine 5-triphosphate [cytosol] + 0.39378 2-Deoxyguanosine 5-triphosphate [cytosol] + 0.73455 2-Deoxythymidine 5-triphosphate [cytosol] + 351.016 Alanine [cytosol] + 142.535 Arginine [cytosol] + 159.107 Lysine [cytosol] + 50.5994 Histidine [cytosol] + 136.842 Isoleucine [cytosol] + 241.743 Leucine [cytosol] + 101.656 Phenylalanine [cytosol] + 26.6481 Tryptophan [cytosol] + 71.7365 Tyrosine [cytosol] + 222.618 Valine [cytosol] => 5581.92 H+, proton [chloroplast] + 826.957 Acyl-carrier protein [chloroplast]